Organism: Shigella flexneri

Member: Enterobactin synthase component B, gene entB (SF0509), UniProt P0ADI6, EC 6.3.2.14, 3.3.2.1
  3 2,3-dihydroxybenzoate + 3 L-serine + 6 ATP = enterobactin + 6 AMP + 6 diphosphate + 4 H(+) [RHEA:30571]
  isochorismate + H2O = (2S,3S)-2,3-dihydroxy-2,3-dihydrobenzoate + pyruvate [RHEA:11112]
  Cofactors: Mg(2+)
  Location: Cytoplasm
  Function: Involved in the biosynthesis of the siderophore enterobactin (enterochelin), which is a macrocyclic trimeric lactone of N-(2,3-dihydroxybenzoyl)-serine. The serine trilactone serves as a scaffolding for the three catechol functionalities that provide hexadentate coordination for the tightly ligated iron(3+) atoms. EntB is a bifunctional protein that serves as an isochorismate lyase and an aryl carrier protein (ArCP). Catalyzes the conversion of isochorismate to 2,3-dihydro-2,3-dihydroxybenzoate (2,3-diDHB), the precursor of 2,3-dihydroxybenzoate (DHB). In the enterobactin assembly, EntB functions as an aryl carrier protein phosphopantetheinylated near the C terminus by EntD to yield holo-EntB, which is then acylated by EntE with 2,3-dihydroxybenzoyl-AMP to form DHB-holo-EntB. Then this product will serve in the formation of the amide bond between 2,3-dihydroxybenzoate (DHB) and L-serine.
  Evidence for the pathway: by similarity
Member: Enterobactin synthase component D, gene entD (SF0495), UniProt P0A3C0, EC 2.7.8.-
  apo-[aryl-carrier protein] + CoA = holo-[aryl-carrier protein] + adenosine 3',5'-bisphosphate + H(+) [RHEA:48404]
  apo-[peptidyl-carrier protein] + CoA = holo-[peptidyl-carrier protein] + adenosine 3',5'-bisphosphate + H(+) [RHEA:46228]
  Cofactors: Mg(2+)
  Location: Membrane
  Evidence for the pathway: by similarity
Member: Enterobactin synthase component F, gene entF (SF0498), UniProt P29698, EC 6.3.2.14, 6.2.1.72
  3 2,3-dihydroxybenzoate + 3 L-serine + 6 ATP = enterobactin + 6 AMP + 6 diphosphate + 4 H(+) [RHEA:30571]
  holo-[peptidyl-carrier protein] + L-serine + ATP = L-seryl-[peptidyl-carrier protein] + AMP + diphosphate [RHEA:61704]
  Cofactors: pantetheine 4'-phosphate
  Location: Cytoplasm
  Evidence for the pathway: by similarity

Pathway: enterobactin biosynthesis (siderophore biosynthesis) in Shigella flexneri.
